Phosphatidylcholine Biosynthesis PC(9D5/11M3) (SMP0030282, PW031164)

Organism: Homo sapiens
Category: Metabolite Pathway / Metabolic

Summary:
Phosphatidylcholines (PC) are a class of phospholipids that incorporate a phosphocholine headgroup into a diacylglycerol backbone. They are the most abundant phospholipid in eukaryotic cell membranes and has both structural and signalling roles. In eukaryotes, there exist two phosphatidylcholine biosynthesis pathways: the Kennedy pathway and the methylation pathway. The Kennedy pathway begins with the direct phosphorylation of free choline into phosphocholine followed by conversion into CDP-choline and subsequently phosphatidylcholine. It is the major synthesis route in animals. The methylation pathway involves the 3 successive methylations of phosphatidylethanolamine to form phosphatidylcholine. The first reaction of the Kennedy pathway involves the cytosol-localized enzyme choline/ethanolamine kinase catalyzing the conversion of choline into phosphocholine. Second, choline-phosphate cytidylyltransferase, localized to the endoplasmic reticulum membrane, catalyzes the conversion of phosphocholine to CDP-choline. Last, choline/ethanolaminephosphotransferase catalyzes phosphatidylcholine biosynthesis from CDP-choline. It requires either magnesium or manganese ions as cofactors. A parallel Kennedy pathway forms phosphatidylethanolamine from ethanolamine - the only difference being a different enzyme, ethanolamine-phosphate cytidylyltransferase, catalyzing the second step. Phosphatidylethanolamine is also synthesized from phosphatidylserine in the mitochondrial membrane by phosphatidylserine decarboxylase. Phosphatidylethanolamine funnels into the methylation pathway in which phosphatidylethanolamine N-methyltransferase (PEMT) then catalyzes three sequential N-methylation steps to convert phosphatidylethanolamine to phosphatidylcholine. PEMT uses S-adenosyl-L-methionine as a methyl donor.

Steps:
1. Ethanolamine + Adenosine triphosphate => Adenosine diphosphate + Hydrogen Ion + O-Phosphoethanolamine; catalysed by Choline kinase alpha (CHKA); EC 2.7.1.82
2. Cytidine triphosphate + O-Phosphoethanolamine => CDP-Ethanolamine + Pyrophosphate; catalysed by Ethanolamine-phosphate cytidylyltransferase (PCYT2); EC 2.7.7.14
3. DG(9D5/11M3/0:0) + CDP-Ethanolamine => Cytidine monophosphate + PE(9D5/11M3); catalysed by Choline/ethanolaminephosphotransferase 1 (CEPT1)
4. PE(9D5/11M3) + S-Adenosylmethionine => S-Adenosylhomocysteine + PE-NMe(9D5/11M3); catalysed by Phosphatidylethanolamine N-methyltransferase (PEMT)
5. PE-NMe(9D5/11M3) + S-Adenosylmethionine => S-Adenosylhomocysteine + PE-NMe2(9D5/11M3); catalysed by Phosphatidylethanolamine N-methyltransferase (PEMT); EC 2.1.1.71
6. PE-NMe2(9D5/11M3) + S-Adenosylmethionine => PC(9D5/11M3) + S-Adenosylhomocysteine; catalysed by Phosphatidylethanolamine N-methyltransferase (PEMT); EC 2.1.1.71
7. Choline + Adenosine triphosphate => Adenosine diphosphate + Phosphorylcholine; catalysed by Choline kinase alpha (CHKA)
8. Cytidine triphosphate + Phosphorylcholine => CDP-Choline + Pyrophosphate; catalysed by Choline-phosphate cytidylyltransferase A (PCYT1A); EC 2.7.7.15
9. DG(9D5/11M3/0:0) + CDP-Choline => Cytidine monophosphate + PC(9D5/11M3) + Hydrogen Ion; catalysed by Choline/ethanolaminephosphotransferase 1 (CEPT1)
10. PS(9D5/11M3) => PE(9D5/11M3) + Carbon dioxide; catalysed by Phosphatidylserine decarboxylase proenzyme (PISD)

Proteins:
Phosphatidylethanolamine N-methyltransferase (PEMT, Q9UBM1); Phosphatidylserine decarboxylase proenzyme (PISD, Q9UG56); Ethanolamine-phosphate cytidylyltransferase (PCYT2, Q99447); Choline/ethanolaminephosphotransferase 1 (CEPT1, Q9Y6K0); Choline kinase alpha (CHKA, P35790); Choline-phosphate cytidylyltransferase A (PCYT1A, P49585)

Metabolites:
Adenosine diphosphate; Adenosine triphosphate; CDP-Choline; CDP-Ethanolamine; Carbon dioxide; Choline; Cytidine monophosphate; Cytidine triphosphate; DG(9D5/11M3/0:0); Ethanolamine; Hydrogen Ion; O-Phosphoethanolamine; PC(9D5/11M3); PE(9D5/11M3); PE-NMe(9D5/11M3); PE-NMe2(9D5/11M3); PS(9D5/11M3); Phosphorylcholine; Pyrophosphate; S-Adenosylhomocysteine; S-Adenosylmethionine

References:
PMID 19915674, PMID 22791820, PMID 10893425, PMID 24387990, PMID 24387991, PMID 7918629, PMID 9083101, PMID 14702039